Reaction: L-Serine + Succinyl-CoA <-> Coenzyme A + O-Succinyl-L-serine (SABIO-RK)

Escherichia coli: homoserine O-succinyltransferase (EC 2.3.1.46), metAS (P07623). Source: Enzyme-catalyzed acylation of homoserine: mechanistic characterization of the Escherichia coli metA-encoded homoserine transsuccinylase (PMID 10572016).
  L-Serine + Succinyl-CoA => O-Succinyl-L-serine + Coenzyme A; rate law Michaelis-Menten; recombinant; pH 7.5, 25 °C; Km(L-Serine) 0.025 ± 0.01 M, kcat/Km(L-Serine) 0.92 M^-1 s^-1, kcat 0.023 ± 0.006 s^-1
Schizosaccharomyces pombe: Acyltransferases (EC 2.3.1), cys2 (Q10341). Source: Parallel evolution of non- homologous isofunctional enzymes in methionine biosynthesis (PMID 28581482).
  Succinyl-CoA + L-Serine => O-Succinyl-L-serine + Coenzyme A; recombinant; 25 °C; kcat/Km(L-Serine) 6200 M^-1 s^-1, concentration(Succinyl-CoA) 0.0005 M, kcat 7.4 ± 1.4 s^-1, concentration(L-Serine) 0.006 M, kcat/Km(Succinyl-CoA) 3e+05 M^-1 s^-1, Km(L-Serine) 0.0012 ± 0.0001 M, Km(Succinyl-CoA) 2.5e-05 ± 5e-06 M